A compound

## Properties
* Formula: C24H37NO3
* Exact mass: 387.2773
* Mol weight: 387.5555

## Classification
* Lipids > PK  Polyketides > PK14 Non-ribosomal peptide/polyketide hybrids

The compound described above: Myxalamid C
KEGG compound C12160

## Cross-references
* CAS: 86934-11-4
* PubChem: 14307
* ChEBI: 31874
* NIKKAJI: J2.511.701H
